entinostat
Type: chemical
Organism: Homo sapiens
Identifier: CHEBI:132082

Targets:
entinostat (chemical) down-regulates HDAC1 by chemical inhibition. Other
entinostat (chemical) down-regulates the activity of HDAC1 by chemical inhibition. PMID 20139990, PMID 17868033
entinostat (chemical) down-regulates the activity of HDAC2 by chemical inhibition. PMID 20139990, PMID 17868033
entinostat (chemical) down-regulates the activity of HDAC3 by chemical inhibition. PMID 17868033, PMID 20139990
entinostat (chemical) down-regulates HDAC3 by chemical inhibition. Other
entinostat (chemical) down-regulates the activity of HDAC9 by chemical inhibition. PMID 17868033